Curated chemical-gene interactions, Comparative Toxicogenomics Database
Organism: organism not stated

The compound results in decreased activity of protein:
- ACHE (PMID 12721372)

Compound: Galantamine (MeSH D005702)
